MNXR204814: reaction in the MetaNetX namespace

Reaction: PMF [side 1] + oxalate [side 2] + formate [side 1] = PMF [side 2] + oxalate [side 1] + formate [side 2]
Mass and charge balanced. Transport between compartments.

The same reaction in each source database:
- VMH FOROXAtex: h [cytosol] + Formate [cytosol] + oxalate(2-) [extracellular] => h [extracellular] + oxalate(2-) [cytosol] + Formate [extracellular]
- VMH FOROXAtexpp: h [cytosol] + Formate [cytosol] + oxalate(2-) [periplasm] => h [periplasm] + oxalate(2-) [cytosol] + Formate [periplasm]
